Regulon: cg1053 regulon
Organism: Corynebacterium glutamicum ATCC 13032
Source: CoryneRegNet 7

Repressed targets (2):
Operon starting at cg1054
  - mmpL2 (cg1054): site ttgcgctcgttgtgcaa, experimental
  - cg1053: experimental
